MAP3K12 (Homo sapiens): relations recorded in NCI Pathway Interaction Database
The pairs below are inferred automatically from reactions and complexes. Any citations are for those, not for the pair itself.

MAP3K12 controls phosphorylation of MAPK11 [PMID 7592586, 8636072, 8798750, 9169478, 9362518, 10066828 and 12 more]; MAPK14 [PMID 7592586, 8636072, 8798750, 9169478, 9362518, 10066828 and 12 more].